Reaction catalysed:
- L-aspartate + NH4(+) + ATP = L-asparagine + AMP + diphosphate + H(+)
Rhea reactions: L-aspartate + NH4(+) + ATP = L-asparagine + AMP + diphosphate + H(+) (RHEA:11372)
Pathways recorded on its proteins:
- Amino-acid biosynthesis; L-asparagine biosynthesis; L-asparagine from L-aspartate (ammonia route) (152)

Swiss-Prot proteins (152 in 152 organisms):
- Actinobacillus pleuropneumoniae serotype 3 (strain JL03): asnA (B0BT12)
- Actinobacillus pleuropneumoniae serotype 5b (strain L20): asnA (A3N3D3)
- Actinobacillus pleuropneumoniae serotype 7 (strain AP76): asnA (B3GZ90)
- Actinobacillus succinogenes (strain ATCC 55618 / DSM 22257 / CCUG 43843 / 130Z): asnA (A6VLN1)
- Aeromonas salmonicida (strain A449): asnA (A4SHR6)
- Bacillus anthracis: asnA (Q81S64)
- Bacillus anthracis (strain A0248): asnA (C3P6N8)
- Bacillus anthracis (strain CDC 684 / NRRL 3495): asnA (C3L6U1)
- Bacillus cereus (strain 03BB102): asnA (C1EPH2)
- Bacillus cereus (strain AH187): asnA (B7HMI7)
- Bacillus cereus (strain AH820): asnA (B7JIX2)
- Bacillus cereus (strain ATCC 10987 / NRS 248): asnA (P61397)
- Bacillus cereus (strain ATCC 14579 / DSM 31 / CCUG 7414 / JCM 2152 / NBRC 15305 / NCIMB 9373 / NCTC 2599 / NRRL B-3711): asnA (Q81F55)
- Bacillus cereus (strain B4264): asnA (B7HIG1)
- Bacillus cereus (strain G9842): asnA (B7IRB0)
- Bacillus cereus (strain Q1): asnA (B9IX36)
- Bacillus cereus (strain ZK / E33L): asnA (Q63D03)
- Bacillus cytotoxicus (strain DSM 22905 / CIP 110041 / 391-98 / NVH 391-98): asnA (A7GNN8)
- Bacillus mycoides (strain KBAB4) (Bacillus weihenstephanensis): asnA (A9VPK1)
- Bacillus thuringiensis (strain Al Hakam): asnA (A0RCH7)
- Bacillus thuringiensis subsp. konkukian (strain 97-27): asnA (Q6HKD8)
- Bacteroides fragilis (strain ATCC 25285 / DSM 2151 / CCUG 4856 / JCM 11019 / LMG 10263 / NCTC 9343 / Onslow / VPI 2553 / EN-2): asnA (Q5L9E0)
- Bacteroides fragilis (strain YCH46): asnA (Q64PM4)
- Bacteroides thetaiotaomicron (strain ATCC 29148 / DSM 2079 / JCM 5827 / CCUG 10774 / NCTC 10582 / VPI-5482 / E50): asnA (Q8A5V7)
- Clostridium perfringens (strain 13 / Type A): asnA (Q8XIY5)
- Clostridium perfringens (strain ATCC 13124 / DSM 756 / JCM 1290 / NCIMB 6125 / NCTC 8237 / Type A): asnA (Q0TNY3)
- Clostridium perfringens (strain SM101 / Type A): asnA (Q0SRK2)
- Clostridium tetani (strain Massachusetts / E88): asnA (Q897F7)
- Cronobacter sakazakii (strain ATCC BAA-894) (Enterobacter sakazakii): asnA (A7MMW6)
- Edwardsiella ictaluri (strain 93-146): asnA (C5BDG9)
- Enterobacter sp. (strain 638): asnA (A4WGE3)
- Escherichia coli (strain 55989 / EAEC): asnA (B7L891)
- Escherichia coli (strain ATCC 8739 / DSM 1576 / NBRC 3972 / NCIMB 8545 / WDCM 00012 / Crooks): asnA (B1IWZ4)
- Escherichia coli (strain K12 / DH10B): asnA (B1X9X2)
- Escherichia coli (strain K12 / MC4100 / BW2952): asnA (C4ZZ22)
- Escherichia coli (strain K12): asnA (P00963)
- Escherichia coli (strain SE11): asnA (B6I3Y1)
- Escherichia coli (strain SMS-3-5 / SECEC): asnA (B1LL71)
- Escherichia coli (strain UTI89 / UPEC): asnA (Q1R4I8)
- Escherichia coli O127:H6 (strain E2348/69 / EPEC): asnA (B7UMK9)
- Escherichia coli O139:H28 (strain E24377A / ETEC): asnA (A7ZTV5)
- Escherichia coli O157:H7: asnA (P63624)
- Escherichia coli O157:H7 (strain EC4115 / EHEC): asnA (B5YY02)
- Escherichia coli O17:K52:H18 (strain UMN026 / ExPEC): asnA (B7NF60)
- Escherichia coli O1:K1 / APEC: asnA (A1AHS4)
- Escherichia coli O45:K1 (strain S88 / ExPEC): asnA (B7MGG4)
- Escherichia coli O6:H1 (strain CFT073 / ATCC 700928 / UPEC): asnA (P63623)
- Escherichia coli O6:K15:H31 (strain 536 / UPEC): asnA (Q0TAW5)
- Escherichia coli O7:K1 (strain IAI39 / ExPEC): asnA (B7NR46)
- Escherichia coli O8 (strain IAI1): asnA (B7M5A0)
- Escherichia coli O81 (strain ED1a): asnA (B7N247)
- Escherichia coli O9:H4 (strain HS): asnA (A8A6K7)
- Escherichia fergusonii (strain ATCC 35469 / DSM 13698 / CCUG 18766 / IAM 14443 / JCM 21226 / LMG 7866 / NBRC 102419 / NCTC 12128 / CDC 0568-73): asnA (B7LK89)
- Fusobacterium nucleatum subsp. nucleatum (strain ATCC 25586 / DSM 15643 / BCRC 10681 / CIP 101130 / JCM 8532 / KCTC 2640 / LMG 13131 / VPI 4355): asnA (P58824)
- Glaesserella parasuis serovar 5 (strain SH0165) (Haemophilus parasuis): asnA (B8F7Y7)
- Haemophilus ducreyi (strain 35000HP / ATCC 700724): asnA (Q7VKJ0)
- Haemophilus influenzae (strain 86-028NP): asnA (Q4QMY5)
- Haemophilus influenzae (strain ATCC 51907 / DSM 11121 / KW20 / Rd): asnA (P44338)
- Haemophilus influenzae (strain PittEE): asnA (A5U9S9)
- Haemophilus influenzae (strain PittGG): asnA (A5UH70)
- Histophilus somni (strain 2336) (Haemophilus somnus): asnA (B0US32)
- Klebsiella pneumoniae subsp. pneumoniae (strain ATCC 700721 / MGH 78578): asnA (A6TG48)
- Klebsiella variicola (strain 342) (Klebsiella pneumoniae): asnA (B5XZL2)
- Lactiplantibacillus plantarum (strain ATCC BAA-793 / NCIMB 8826 / WCFS1) (Lactobacillus plantarum): asnA (Q88Y39)
- Lactobacillus acidophilus (strain ATCC 700396 / NCK56 / N2 / NCFM): asnA (Q5FHY0)
- Lactobacillus delbrueckii subsp. bulgaricus (strain ATCC 11842 / DSM 20081 / BCRC 10696 / JCM 1002 / NBRC 13953 / NCIMB 11778 / NCTC 12712 / WDCM 00102 / Lb 14): asnA (P54264)
- Lactobacillus delbrueckii subsp. bulgaricus (strain ATCC BAA-365 / Lb-18): asnA (Q04A69)
- Lactobacillus helveticus (strain DPC 4571): asnA (A8YTK7)
- Lactobacillus johnsonii (strain CNCM I-12250 / La1 / NCC 533): asnA (P61190)
- Levilactobacillus brevis (strain ATCC 367 / BCRC 12310 / CIP 105137 / JCM 1170 / LMG 11437 / NCIMB 947 / NCTC 947) (Lactobacillus brevis): asnA (Q03PZ8)
- Ligilactobacillus salivarius (strain UCC118) (Lactobacillus salivarius): asnA (Q1WTD6)
- Limosilactobacillus fermentum (strain NBRC 3956 / LMG 18251) (Lactobacillus fermentum): asnA (B2GE56)
- Limosilactobacillus reuteri (strain DSM 20016) (Lactobacillus reuteri): asnA (A5VMP8)
- Malacoplasma penetrans (strain HF-2) (Mycoplasma penetrans): asnA (Q8EWQ5)
- Mannheimia succiniciproducens (strain KCTC 0769BP / MBEL55E): asnA (Q65WL7)
- Mycoplasmoides gallisepticum (strain R(low / passage 15 / clone 2)) (Mycoplasma gallisepticum): asnA (Q7NAM0)
- Parabacteroides distasonis (strain ATCC 8503 / DSM 20701 / CIP 104284 / JCM 5825 / NCTC 11152): asnA (A6LI95)
- Pasteurella multocida (strain Pm70): asnA (Q9CKN6)
- Pectobacterium atrosepticum (strain SCRI 1043 / ATCC BAA-672) (Erwinia carotovora subsp. atroseptica): asnA (Q6DB95)
- Pectobacterium carotovorum subsp. carotovorum (strain PC1): asnA (C6DJG0)
- Pediococcus pentosaceus (strain ATCC 25745 / CCUG 21536 / LMG 10740 / 183-1w): asnA (Q03E72)
- Photorhabdus laumondii subsp. laumondii (strain DSM 15139 / CIP 105565 / TT01) (Photorhabdus luminescens subsp. laumondii): asnA (Q7NA83)
- Proteus mirabilis (strain HI4320): asnA (B4F0D5)
- Ruminiclostridium cellulolyticum (strain ATCC 35319 / DSM 5812 / JCM 6584 / H10) (Clostridium cellulolyticum): asnA (B8I6R1)
- Salmonella agona (strain SL483): asnA (B5EZ10)
- Salmonella choleraesuis (strain SC-B67): asnA (Q57HW6)
- Salmonella dublin (strain CT_02021853): asnA (B5FN47)
- Salmonella enteritidis PT4 (strain P125109): asnA (B5QVE4)
- Salmonella heidelberg (strain SL476): asnA (B4TAY6)
- Salmonella newport (strain SL254): asnA (B4SYE5)
- Salmonella paratyphi A (strain AKU_12601): asnA (B5BIP8)
- Salmonella paratyphi A (strain ATCC 9150 / SARB42): asnA (Q5PJY0)
- Salmonella paratyphi B (strain ATCC BAA-1250 / SPB7): asnA (A9MXC1)
- Salmonella paratyphi C (strain RKS4594): asnA (C0Q2P4)
- Salmonella schwarzengrund (strain CVM19633): asnA (B4TN45)
- Salmonella typhi: asnA (Q8Z2Q9)
- Salmonella typhimurium (strain LT2 / SGSC1412 / ATCC 700720): asnA (Q8ZKW4)
- Serratia proteamaculans (strain 568): asnA (A8GLK7)
- Shigella boydii serotype 18 (strain CDC 3083-94 / BS512): asnA (B2TUN1)
- Shigella boydii serotype 4 (strain Sb227): asnA (Q31UP3)
- Shigella dysenteriae serotype 1 (strain Sd197): asnA (Q329T3)
- Shigella flexneri: asnA (Q83PJ4)
- Shigella flexneri serotype 5b (strain 8401): asnA (Q0SYT2)
- Shigella sonnei (strain Ss046): asnA (Q3YVP8)
- Streptococcus agalactiae serotype III (strain NEM316): asnA (Q8E6R5)
- Streptococcus agalactiae serotype Ia (strain ATCC 27591 / A909 / CDC SS700): asnA (Q3K2R9)
- Streptococcus agalactiae serotype V (strain ATCC BAA-611 / 2603 V/R): asnA (Q8E1B0)
- Streptococcus equi subsp. equi (strain 4047): asnA (C0MBY9)
- Streptococcus equi subsp. zooepidemicus (strain H70): asnA (C0MD73)
- Streptococcus equi subsp. zooepidemicus (strain MGCS10565): asnA (B4U1S6)
- Streptococcus pneumoniae (strain 70585): asnA (C1CA16)
- Streptococcus pneumoniae (strain ATCC 700669 / Spain 23F-1): asnA (B8ZNX6)
- Streptococcus pneumoniae (strain ATCC BAA-255 / R6): asnA (Q8CWN8)
- Streptococcus pneumoniae (strain CGSP14): asnA (B2IM49)
- Streptococcus pneumoniae (strain Hungary19A-6): asnA (B1I8S4)
- Streptococcus pneumoniae (strain JJA): asnA (C1CGQ3)
- Streptococcus pneumoniae (strain P1031): asnA (C1CMR7)
- Streptococcus pneumoniae (strain Taiwan19F-14): asnA (C1CTM5)
- Streptococcus pneumoniae serotype 19F (strain G54): asnA (B5E2G2)
- Streptococcus pneumoniae serotype 2 (strain D39 / NCTC 7466): asnA (Q04IJ8)
- Streptococcus pneumoniae serotype 4 (strain ATCC BAA-334 / TIGR4): asnA (Q97NQ0)
- Streptococcus pyogenes serotype M1: asnA (Q99YU0)
- Streptococcus pyogenes serotype M12 (strain MGAS2096): asnA (Q1JAR8)
- Streptococcus pyogenes serotype M12 (strain MGAS9429): asnA (Q1JKW9)
- Streptococcus pyogenes serotype M18 (strain MGAS8232): asnA (P63626)
- Streptococcus pyogenes serotype M2 (strain MGAS10270): asnA (Q1JFZ5)
- Streptococcus pyogenes serotype M28 (strain MGAS6180): asnA (Q48SJ3)
- Streptococcus pyogenes serotype M3 (strain ATCC BAA-595 / MGAS315): asnA (P0CZ84)
- Streptococcus pyogenes serotype M3 (strain SSI-1): asnA (P0CZ85)
- Streptococcus pyogenes serotype M4 (strain MGAS10750): asnA (Q1J5R0)
- Streptococcus pyogenes serotype M49 (strain NZ131): asnA (B5XMB7)
- Streptococcus pyogenes serotype M5 (strain Manfredo): asnA (A2RDJ5)
- Streptococcus pyogenes serotype M6 (strain ATCC BAA-946 / MGAS10394): asnA (Q5XAY8)
- Streptococcus thermophilus (strain ATCC BAA-250 / LMG 18311): asnA (Q5M5S6)
- Streptococcus thermophilus (strain ATCC BAA-491 / LMD-9): asnA (Q03M60)
- Streptococcus thermophilus (strain CNRZ 1066): asnA (Q5M189)
- Streptococcus uberis (strain ATCC BAA-854 / 0140J): asnA (B9DUY5)
- Treponema pallidum (strain DSM 117211 / Nichols): asnA (O83567)
- Treponema pallidum subsp. pallidum (strain SS14): asnA (B2S3E8)
- Ureaplasma parvum serovar 3 (strain ATCC 27815 / 27 / NCTC 11736): asnA (B1AJ02)
- Ureaplasma parvum serovar 3 (strain ATCC 700970): asnA (Q9PQC8)
- Ureaplasma urealyticum serovar 10 (strain ATCC 33699 / Western): asnA (B5ZBH5)
- Yersinia enterocolitica serotype O:8 / biotype 1B (strain NCTC 13174 / 8081): asnA (A1JHR0)
- Yersinia pestis: asnA (Q8ZJT3)
- Yersinia pestis (strain Pestoides F): asnA (A4TSI1)
- Yersinia pestis bv. Antiqua (strain Angola): asnA (A9QYG3)
- Yersinia pestis bv. Antiqua (strain Antiqua): asnA (Q1CC50)
- Yersinia pestis bv. Antiqua (strain Nepal516): asnA (Q1CNU4)
- Yersinia pseudotuberculosis serotype I (strain IP32953): asnA (Q66GH8)
- Yersinia pseudotuberculosis serotype IB (strain PB1/+): asnA (B2K7I9)
- Yersinia pseudotuberculosis serotype O:1b (strain IP 31758): asnA (A7FCM9)
- Yersinia pseudotuberculosis serotype O:3 (strain YPIII): asnA (B1JR29)

This is EC 6.3.1.1, aspartate--ammonia ligase.
Other names: asparagine synthetase
Class: Ligases (EC 6.-.-.-) > Forming carbon-nitrogen bonds (EC 6.3.-.-) > Acid--ammonia (or amine) ligases (amide synthases) (EC 6.3.1.-)
